Adenosylcobalamin biosynthesis in Escherichia coli O157:H7 (strain EC4115 / EHEC)

Class: Cofactor biosynthesis

Sub-pathway: adenosylcobalamin from cob(II)yrinate a,c-diamide
Step 7 of 7: Adenosylcobinamide-GDP ribazoletransferase, gene cobS (ECH74115_2837), UniProt B5YSS1, EC 2.7.8.26
  alpha-ribazole + adenosylcob(III)inamide-GDP = adenosylcob(III)alamin + GMP + H(+) [RHEA:16049]
  alpha-ribazole 5'-phosphate + adenosylcob(III)inamide-GDP = adenosylcob(III)alamin 5'-phosphate + GMP + H(+) [RHEA:23560]
  Cofactors: Mg(2+)
  Location: Cell inner membrane; Multi-pass membrane protein
  Evidence for the pathway: by sequence model

Sub-pathway: precorrin-2 from uroporphyrinogen III
Step 1 of 1: Siroheme synthase, gene cysG (ECH74115_4679), UniProt B5YTS6, EC 2.1.1.107, 1.3.1.76, 4.99.1.4
  uroporphyrinogen III + 2 S-adenosyl-L-methionine = precorrin-2 + 2 S-adenosyl-L-homocysteine + H(+) [RHEA:32459]
  precorrin-2 + NAD(+) = sirohydrochlorin + NADH + 2 H(+) [RHEA:15613]
  siroheme + 2 H(+) = sirohydrochlorin + Fe(2+) [RHEA:24360]
  Evidence for the pathway: by sequence model

Sub-pathway: sirohydrochlorin from precorrin-2
Step 1 of 1: Siroheme synthase, gene cysG (ECH74115_4679), UniProt B5YTS6, EC 2.1.1.107, 1.3.1.76, 4.99.1.4
  uroporphyrinogen III + 2 S-adenosyl-L-methionine = precorrin-2 + 2 S-adenosyl-L-homocysteine + H(+) [RHEA:32459]
  precorrin-2 + NAD(+) = sirohydrochlorin + NADH + 2 H(+) [RHEA:15613]
  siroheme + 2 H(+) = sirohydrochlorin + Fe(2+) [RHEA:24360]
  Evidence for the pathway: by sequence model
